NrdR regulon
Lactobacillus rhamnosus GG, RegPrecise 3

Biological process: Deoxyribonucleotide biosynthesis
Effector: Deoxyribonucleotides
Regulator family: NrdR
Regulator locus tag: LGG_01758
Regulog: NrdR - Lactobacillaceae
Regulator type: Transcription factor
Regulation mode: repressor
Size: 11 genes in 5 operons
Method: comparative genomics reconstruction; positions are relative to the first gene's start codon

Regulated operons:
Operon nrdG
  Site: ATACTACATCTTGTAG at -145 (score 5)
  nrdG (LGG_01800): Ribonucleotide reductase of class III (anaerobic), activating protein (EC 1.97.1.4)
Operon nrdD
  Site: CCACTATATAGTGTAT at -131 (score 5.5)
  nrdD (LGG_00138): Ribonucleotide reductase of class III (anaerobic), large subunit (EC 1.17.4.2)
Operon nrdH-nrdE-nrdF
  Site: CCCCAAGATATGGTGT at -85 (score 4.6)
  nrdH (LGG_01473): Glutaredoxin-like protein NrdH
  nrdE (LGG_01474): Ribonucleotide reductase of class Ib (aerobic), alpha subunit (EC 1.17.4.1)
  nrdF (LGG_01475): Ribonucleotide reductase of class Ib (aerobic), beta subunit (EC 1.17.4.1)
Operon nrdJ-cbrX-cbrT-pduO
  Site: ATACCATATCTTGTAT at -31 (score 5.3)
  nrdJ (LGG_02296): Ribonucleotide reductase of class II (coenzyme B12-dependent) (EC 1.17.4.1)
  cbrX (LGG_02295): Additional lipoprotein component of predicted cobalamin ECF transporter
  cbrT (LGG_02294): Substrate-specific component CbrT of predicted cobalamin ECF transporter
  pduO (LGG_02293): Cob(I)alamin adenosyltransferase PduO (EC 2.5.1.17)
Operon pnuN-dgk2
  Sites: TTAGTACATGTTGTGG at -139 (score 3.9); CACCAATATATTGTAT at -107 (score 4.9)
  pnuN (LGG_01221): NrdR-regulated deoxyribonucleotide transporter, PnuC-like
  dgk2 (LGG_01222): Deoxyadenosine kinase (EC 2.7.1.76) / Deoxyguanosine kinase (EC 2.7.1.113)
